Pathway figure: Canonical and non-canonical signaling pathways of AhR
Paper: The Aryl Hydrocarbon Receptor in Chronic Kidney Disease: Friend or Foe?. Yenan Mo, et al. Front Cell Dev Biol. 2020;8:589752. PMC7784643, F1
Text mining of the figure suggests these Homo sapiens genes: AR, SRC, ARNT, AHR
Text mining of the figure suggests these Mus musculus genes: Ar, Src, Arnt, Ahr, Dre

Caption: Canonical and non-canonical signaling pathways of AhR. The upper part of the figure is a canonical AhR signal pathway. Prior to AhR activation, AhR is inactive as part of a protein complex that consists of two molecules of HSP90, XAP2, p23 and the protein kinase SRC in the cytoplasm. Once a ligand binds to AhR, the molecule undergoes a conformational change to expose its N-terminal nuclear localization sequence, facilitating translocation of the liganded AhR protein complex into the nucleus. In the nucleus, AhR binds to ARNT through its PAS domain, forming a ligand-bound AhR-ARNT dimer. The dimer gets recruited to a DNA-specific sequence located within the promoters of target genes, to promote transcription of a wide variety of genes, such as Cyp1A1, CyP1B1, AhRR, and COX-2. AhR activity is strictly controlled by three different negative feedback loops, including: (i) degradation of AhR by proteasome, (ii) clearance of ligand by metabolic pathway, (iii) destruction of AhR/ARNT complex by AhRR. The lower part of figure shows the non-canonical AhR signaling: (i) AhR can also interact with NF-κB, Nrf2, PD-L1 and STAT proteins or other transcription factors to bind their specific binding sites and consequently modulate the activity and expression of their target genes. (ii) AhR functions as an E3 ubiquitin ligase to regulate the half-life of other transcription factors. (iii) AhR activation triggers phosphorylation cascades driven by SRC kinase when it releases from the AhR chaperone complex. AhR, aryl hydrocarbon receptor; AhRR, AhR repressor; ARNT, aryl hydrocarbon receptor nuclear translocator; COX-2, cyclooxygenase-2; Cyp1A1, cytochrome P450; family 1, member 1A; Cyp1A2, cytochrome P450; family 1, member 2A; Cyp1B1, cytochrome P450; family 1, sub family B; DRE or XRE, dioxin-or xenobiotic-responsive element; HSP90, heat-shock protein 90; NF-κB, nuclear factor-κB; Nrf2, nuclear factor-erythroid-2-related factor 2; P23, co-chaperon p23; PD-L1, programmed death ligand 1; STAT, signal transducer and activator of transcription; XAP2, X-associated protein 2.
